Organism: Homo sapiens
Source: miRTarBase
Content: experimentally tested microRNA to target interactions; genes are those of the organism named

Weak evidence from HITS-CLIP, PMID 19536157 (8):
COLEC10 EED FUT4 MTMR7 RAD54L2 SPOUT1 STK40 WDPCP

Weak evidence from HITS-CLIP, PMID 23313552 (3):
KCNK6, LAX1, MICB

Weak evidence from HITS-CLIP, PMID 23824327 (23):
- ARSL (arylsulfatase L)
- CBLB (Cbl proto-oncogene B)
- CHCHD3 (coiled-coil-helix-coiled-coil-helix domain containing 3)
- CYP24A1 (cytochrome P450 family 24 subfamily A member 1)
- DCTN5 (dynactin subunit 5)
- FAM53C (family with sequence similarity 53 member C)
- FGF10 (fibroblast growth factor 10)
- GALM (galactose mutarotase)
- GDE1 (glycerophosphodiester phosphodiesterase 1)
- LAMTOR3 (late endosomal/lysosomal adaptor, MAPK and MTOR activator 3)
- LILRA2 (leukocyte immunoglobulin like receptor A2)
- MAPKAPK5 (MAPK activated protein kinase 5)
- MCU (mitochondrial calcium uniporter)
- MT1A (metallothionein 1A)
- PAICS (phosphoribosylaminoimidazole carboxylase and phosphoribosylaminoimidazolesuccinocarboxamide synthase)
- RFX3 (regulatory factor X3)
- SLC27A4 (solute carrier family 27 member 4)
- SLC67A1-AS (SLC67A1 antisense RNA)
- TRAPPC4 (trafficking protein particle complex subunit 4)
- URM1 (ubiquitin related modifier 1)
- VASH1 (vasohibin 1)
- ZNF610 (zinc finger protein 610)
- ZNF664 (zinc finger protein 664)

Weak evidence from HITS-CLIP, PMID 24906430 (1):
- PPP2R1B (protein phosphatase 2 scaffold subunit Abeta)

Weak evidence from HITS-CLIP, PMID 27418678 (2):
MTG2 NFATC3

Weak evidence from HITS-CLIP, PMID 28735896 (1):
- CNRIP1 (cannabinoid receptor interacting protein 1)

Weak evidence from PAR-CLIP, PMID 20371350 (4):
ERBIN, ORC4, PRC1, ZFP36L1

Weak evidence from PAR-CLIP, PMID 21572407 (3):
BLOC1S6, TWF1, UBE2H

Weak evidence from PAR-CLIP, PMID 22012620 (17):
- COL18A1 (collagen type XVIII alpha 1 chain)
- ZBTB49 (zinc finger and BTB domain containing 49)
- MAD2L1 (mitotic arrest deficient 2 like 1)
- SERPINE1 (serpin family E member 1)
- SCN9A (sodium voltage-gated channel alpha subunit 9)
- B3GALT5 (beta-1,3-galactosyltransferase 5)
- GALNT3 (polypeptide N-acetylgalactosaminyltransferase 3)
- ELOVL7 (ELOVL fatty acid elongase 7)
- MBOAT2 (membrane bound glycerophospholipid O-acyltransferase 2)
- LSAMP (limbic system associated membrane protein)
- FAM241A (family with sequence similarity 241 member A)
- PDF (peptide deformylase, mitochondrial)
- PPP2R5D (protein phosphatase 2 regulatory subunit B'delta)
- MYPN (myopalladin)
- SULT1B1 (sulfotransferase family 1B member 1)
- RAB32 (RAB32, member RAS oncogene family)
- SAR1B (secretion associated Ras related GTPase 1B)

Weak evidence from PAR-CLIP, PMID 22100165 (2):
MACIR CD274

Weak evidence from PAR-CLIP, PMID 22291592 (1):
- GTF2H5 (general transcription factor IIH subunit 5)

Weak evidence from PAR-CLIP, PMID 23446348 (3):
- ZNF578 (zinc finger protein 578)
- ZNF333 (zinc finger protein 333)
- EREG (epiregulin)

Weak evidence from PAR-CLIP, PMID 23592263 (4):
- NAA50 (N-alpha-acetyltransferase 50, NatE catalytic subunit)
- PCGF3 (polycomb group ring finger 3)
- YWHAE (tyrosine 3-monooxygenase/tryptophan 5-monooxygenase activation protein epsilon)
- ZBTB39 (zinc finger and BTB domain containing 39)

Weak evidence from PAR-CLIP, PMID 24398324 (1):
KPNA5

Weak evidence from PAR-CLIP, PMID 26701625 (1):
PPP1R1C

Weak evidence from PAR-CLIP, PMID 27292025 (2):
- KLF7 (KLF transcription factor 7)
- WDFY1 (WD repeat and FYVE domain containing 1)

microRNA: hsa-miR-3977
